Grid1 (glutamate receptor, ionotropic, delta 1)
Mus musculus, PhosphoSitePlus regulatory sites

Protein type: Channel, calcium; Channel, ligand-gated; Membrane protein, integral; Membrane protein, multi-pass; Receptor, misc.
UniProt: Q61627

Modified sites with a known effect (1):
- T923 phosphorylation: PTREYQNtQLSVSTF | function: molecular association, regulation | note: involved in synaptic trafficking, and binding to an unidentified synaptic protein, | PMID 30824864
